TMEM126B: pathway-derived functional interactions
Reactome functional interaction network. Organism: Homo sapiens.

TMEM126B is acted on by [activation] DMAC1, DMAC2, FOXRED1, SFXN4.
TMEM126B is acted on by [expression control] TCF7L2.
TMEM126B is functionally linked, without direction, to [same complex, shared input] COA1, MT-ND1, MT-ND2, MT-ND3, MT-ND4, MT-ND5, MT-ND6, NDUFA1, NDUFA10, NDUFA11, NDUFA12, NDUFA13, NDUFA2, NDUFA3, NDUFA5, NDUFA6, NDUFA7, NDUFA8, NDUFA9, NDUFAB1, NDUFAF2, NDUFAF3, NDUFAF4, NDUFAF5, NDUFAF6, NDUFAF7, NDUFB1, NDUFB10, NDUFB11, NDUFB2, NDUFB3, NDUFB4, NDUFB5, NDUFB6, NDUFB7, NDUFB8, NDUFB9, NDUFC1, NDUFC2, NDUFS1, NDUFS2, NDUFS3, NDUFS4, NDUFS5, NDUFS6, NDUFS7, NDUFS8, NDUFV1, NDUFV2, NDUFV3, TIMMDC1, TMEM186.
TMEM126B is functionally linked, without direction, to [same complex] ACAD9, ECSIT, NDUFAF1.